Starch biosynthesis in cereal endosperms: An updated review over the last decade
Starch biosynthesis in cereal endosperms: An updated review over the last decade. Lichun Huang, et al. Plant Commun. 2021 Sep 13;2(5):100237. PMC8554040, F2

Starch biosynthesis in the cereal endosperm: rice as an example.(A) Generation and transport of ADP glucose (ADPG), the major substrate for starch synthesis. Sucrose synthesized by photosynthesis is unloaded and distributed by GRAIN INCOMPLETE FILLING 1 (GIF1) (), then processed into ADPG in the cytosol and amyloplast by AGPase after a series of reactions and transport. In higher plants, AGPase is a heterotetramer composed of two large subunits (AGPL) and two small subunits (AGPS). ADPG synthesized in the cytosol is transported to the amyloplast through Brittle 1 (Bt1).(B) Generation of primers for starch synthesis. The initiation of starch synthesis requires the availability of malto-oligosaccharides (MOSs). MOSs have been found to be continuously generated through trimming of nascent amylopectin by ISA1 and ISA2 in the process of starch synthesis or released by α/β-amylases during starch degradation (; ; ). However, the de novo synthesis of the original MOSs in cereals is still unclear. In rice, the PHO1–DPE1 complex enhanced synthesis of long MOSs in vitro, and an unknown factor(s) can compensate for the function of PHO1 at room temperature (; ). SSIV and its interaction partners, including PHO1, PTST2, MFP1, and MRC, were found to participate in the extension of MOSs in Arabidopsis (). In addition, recombinant SSs and GBSSI from barley and Arabidopsis were demonstrated to elongate MOSs as short as maltose in vitro (; ). MOSs are further processed into linear glucans and branched glucans, which act as primers to initiate the synthesis of amylose and amylopectin, respectively. PHO1 and SBEs combine to promote the extension of MOSs and the synthesis of branched glucans by activating each other's mutual capacities in rice ().(C) Synthesis of amylose and amylopectin. Amylose in cereal endosperms is synthesized by GBSSI, whereas amylopectin is synthesized by coordinated cooperation of SSs, SBEs, and DBEs. PTST1 and PTST2, two non-enzymatic proteins, are also involved in the starch synthesis pathway. The isozymes of starch synthesis-related enzymes in cereals form heterologous multi-enzyme complexes with other isozymes or homo-multimers with themselves in vivo to perform their functions. These complexes include, but are not limited to, trimers composed of SSI, SSIIa, and SBEIIa/SBEIIb (; ). ISA1 can form homo-oligomers with itself or heterologous complexes with ISA2, and PTST2 interacts with ISA1, enabling its binding to starch granules (; ). PTST1 interacts with GBSSI to help the latter’s localization to the surface of starch granules, and GBSSI then controls amylose synthesis in the form of oligomers after being phosphorylated (; ).(D) Schematic diagram of the internal growth ring structure of starch granules formed by amylose and amylopectin. Adjacent α-1,4-glucan chains (DP ≥ 10) in or between amylopectin can form double helices and self-assemble to form crystalline lamellae in the starch granule matrix (). Amylopectin branch points and amylose form amorphous lamellae. The crystalline lamellae alternate with the amorphous lamellae containing branch points of amylopectin and amylose to form concentric growth rings with a period of 9 nm ().(E) Scanning electron micrograph of extracted starch granules from mature rice grains (left) and a schematic diagram of compound starch granules formed by multiple starch granules (traced as red polygons) in the amyloplast (right) (; ). Scale bar, 5 μm.Suc, sucrose; Glc, glucose; G6P, glucose 6-phosphate; G1P, glucose 1-phosphate; ATP, adenosine triphosphate; PPi, pyrophosphate; ADP-Glc, adenosine diphosphate-glucose; MOSs, malto-oligosaccharides; GBSS, granule-bound starch synthase; SS, soluble starch synthase; SBE, starch branching enzyme; DBE, debranching enzyme; ISA, isoamylase; DPE, disproportionating enzyme; PHO, starch/α-glucan phosphorylase; PTST, protein targeting to starch; MFP1, MAR BINDING FILAMENT-LIKE PROTEIN 1; MRC, MYOSIN-RESEMBLING CHLOROPLAST PROTEIN; P, phosphorylation.
